One subsystem of iCstr1197FB23 (BioModels MODEL2304270003), a genome-scale metabolic model of Corynebacterium striatum: 87 reactions and 86 genes.

1. 4-amino-4-deoxychorismate synthase, EC 2.6.1.85
   Chorismate + L-Glutamine → 4-amino-4-deoxychorismate + L-Glutamate  (default)
   Genes: I6J27_11410

2. 4-aminobenzoate synthase, EC 4.1.3.38
   4-amino-4-deoxychorismate → 4-Aminobenzoate + H+ + Pyruvate  (default)
   Genes: I6J27_05270 or I6J27_08940

3. Dihydropteroate synthase, EC 2.5.1.15
   4-Aminobenzoate + 6-hydroxymethyl-dihydropterin pyrophosphate → Dihydropteroate + Diphosphate  (default)
   Genes: I6J27_11070 or I6J27_04940

4. Dihydrofolate synthase, EC 6.3.2.12, 6.3.2.17
   ATP + Dihydropteroate + L-Glutamate → ADP + 7,8-Dihydrofolate + H+ + Phosphate  (default)
   Genes: I6J27_06220

5. Dihydrofolate reductase, EC 1.5.1.3
   7,8-Dihydrofolate + H+ + NADPH ⇌ NADP+ + 5,6,7,8-Tetrahydrofolate  (default)

6. Formate-tetrahydrofolate ligase, EC 6.3.4.3
   ATP + Formate + 5,6,7,8-Tetrahydrofolate → 10-Formyltetrahydrofolate + ADP + Phosphate  (default)
   Genes: I6J27_09580

7. Methenyltetrahydrofolate cyclohydrolase, EC 1.5.1.15, 3.5.4.9
   H2O + 5,10-Methenyltetrahydrofolate ⇌ 10-Formyltetrahydrofolate + H+  (default)
   Genes: I6J27_09580 or I6J27_13590

8. Glycine hydroxymethyltransferase, reversible, EC 2.1.2.1
   L-Serine + 5,6,7,8-Tetrahydrofolate ⇌ Glycine + H2O + 5,10-Methylenetetrahydrofolate  (default)
   Genes: I6J27_11415

9. 3-methyl-2-oxobutanoate hydroxymethyltransferase, EC 2.1.2.11
   3-Methyl-2-oxobutanoate + H2O + 5,10-Methylenetetrahydrofolate → 2-Dehydropantoate + 5,6,7,8-Tetrahydrofolate  (default)
   Genes: I6J27_06210

10. 2-dehydropantoate 2-reductase, EC 1.1.1.169
   2-Dehydropantoate + H+ + NADPH → NADP+ + (R)-Pantoate  (default)
   Genes: I6J27_04975

11. Pantothenate synthase, EC 6.3.2.1
   Beta-Alanine + ATP + (R)-Pantoate → AMP + H+ + (R)-Pantothenate + Diphosphate  (default)
   Genes: I6J27_04970 or I6J27_06205

12. Pantothenate kinase, EC 2.7.1.33
   ATP + (R)-Pantothenate → D-4'-Phosphopantothenate + ADP + H+  (default)
   Genes: I6J27_11420

13. 4'-Phosphopantothenate:L-cysteine ligase, EC 6.3.2.5
   D-4'-Phosphopantothenate + ATP + L-Cysteine → N-((R)-4-Phosphopantothenoyl)-L-cysteine + AMP + H+ + Diphosphate  (default)
   Genes: I6J27_09940

14. Phosphopantothenoylcysteine decarboxylase, EC 4.1.1.36
   N-((R)-4-Phosphopantothenoyl)-L-cysteine + H+ → CO2 + Pantetheine 4'-phosphate  (default)
   Genes: I6J27_09940

15. Pantetheine-phosphate adenylyltransferase, EC 2.7.7.3
   ATP + H+ + Pantetheine 4'-phosphate → Dephospho-CoA + Diphosphate  (default)
   Genes: I6J27_10020

16. Dephospho-CoA kinase, EC 2.7.1.24
   ATP + Dephospho-CoA → ADP + CoA + H+  (default)
   Genes: I6J27_09035

17. Methylenetetrahydrofolate dehydrogenase (NADP), EC 1.5.1.5
   5,10-Methylenetetrahydrofolate + NADP+ ⇌ 5,10-Methenyltetrahydrofolate + NADPH  (default)
   Genes: I6J27_13590

18. Glutamyl-tRNA synthetase, EC 6.1.1.17, 6.1.1.24
   ATP + L-Glutamate + TRNA (Glu) → AMP + L-Glutamyl-tRNA(Glu) + Diphosphate  (default)
   Genes: I6J27_10200 or I6J27_02170

19. Glutamyl-tRNA reductase, EC 1.2.1.70
   L-Glutamyl-tRNA(Glu) + H+ + NADPH → L-Glutamate 1-semialdehyde + NADP+ + TRNA (Glu)  (default)
   Genes: I6J27_00950

20. Glutamate-1-semialdehyde aminotransferase, EC 5.4.3.8
   L-Glutamate 1-semialdehyde ⇌ 5-Amino-4-oxopentanoate  (default)
   Genes: I6J27_00865

21. Porphobilinogen synthase, EC 4.2.1.24
   2 5-Amino-4-oxopentanoate → 2 H2O + H+ + Porphobilinogen  (default)
   Genes: I6J27_00935

22. Hydroxymethylbilane synthase, EC 2.5.1.61, 4.3.1.8
   H2O + 4 Porphobilinogen → Hydroxymethylbilane + 4 Ammonium  (default)
   Genes: I6J27_00945

23. Uroporphyrinogen-III synthase, EC 4.2.1.75
   Hydroxymethylbilane → H2O + Uroporphyrinogen III  (default)
   Genes: I6J27_00940

24. Uroporphyrinogen methyltransferase, EC 2.1.1.107
   2 S-Adenosyl-L-methionine + Uroporphyrinogen III → 2 S-Adenosyl-L-homocysteine + Dihydrosirohydrochlorin + H+  (default)
   Genes: I6J27_12650

25. Sirohydrochlorin dehydrogenase (NAD), EC 1.3.1.76
   Dihydrosirohydrochlorin + NAD+ → 2 H+ + NADH + Sirohydrochlorin  (default)
   Genes: I6J27_12650

26. Sirohydrochlorin ferrochelatase, EC 4.99.1.4
   Fe2+ + Sirohydrochlorin → 2 H+ + Siroheme C42H36FeN4O16  (default)
   Genes: I6J27_12650 or I6J27_12660

27. Uroporphyrinogen decarboxylase (uroporphyrinogen III), EC 4.1.1.37
   4 H+ + Uroporphyrinogen III → 4 CO2 + Coproporphyrinogen III  (default)
   Genes: I6J27_00920

28. Coproporphyrinogen oxidase (O2 required), EC 1.3.3.3
   Coproporphyrinogen III + 2 H+ + O2 → 2 CO2 + 2 H2O + Protoporphyrinogen IX  (default)
   Genes: I6J27_06610

29. Oxygen Independent coproporphyrinogen-III oxidase, EC 1.3.98.3, 1.3.99.22
   2 S-Adenosyl-L-methionine + Coproporphyrinogen III → 2 CO2 + 2 5'-Deoxyadenosine + 2 L-Methionine + Protoporphyrinogen IX  (default)
   Genes: I6J27_06610

30. Methionine adenosyltransferase, EC 2.5.1.6
   ATP + H2O + L-Methionine → S-Adenosyl-L-methionine + Phosphate + Diphosphate  (default)
   Genes: I6J27_09935

31. Adenosylmethionine-8-amino-7-oxononanoate transaminase, EC 2.6.1.62
   8-Amino-7-oxononanoate + S-Adenosyl-L-methionine ⇌ S-Adenosyl-4-methylthio-2-oxobutanoate + 7,8-Diaminononanoate  (default)
   Genes: I6J27_02875

32. Dethiobiotin synthase, EC 6.3.3.3
   ATP + CO2 + 7,8-Diaminononanoate → ADP + Dethiobiotin + 3 H+ + Phosphate  (default)
   Genes: I6J27_02880

33. Valine transaminase, EC 2.6.1.42, 2.6.1.6
   2-Oxoglutarate + L-Valine ⇌ 3-Methyl-2-oxobutanoate + L-Glutamate  (default)
   Genes: I6J27_07170

34. Adenylate kinase, EC 2.7.4.3
   AMP + ATP ⇌ 2 ADP  (default)
   Genes: I6J27_00235

35. Adenylosuccinate synthase, EC 6.3.4.4
   L-Aspartate + GTP + IMP → N6-(1,2-Dicarboxyethyl)-AMP + GDP + 2 H+ + Phosphate  (default)
   Genes: I6J27_04685

36. Adenylsuccinate lyase, EC 4.3.2.2
   N6-(1,2-Dicarboxyethyl)-AMP ⇌ AMP + Fumarate  (default)
   Genes: I6J27_05185

37. L-aspartate oxidase, EC 1.4.3.16
   L-Aspartate + O2 → Hydrogen peroxide + Iminoaspartate  (default)
   Genes: I6J27_12060

38. Quinolinate synthase, EC 2.5.1.72
   Dihydroxyacetone phosphate + Iminoaspartate → 2 H2O + Phosphate + Quinolinate + H+  (default)
   Genes: I6J27_12065

39. Nicotinate-nucleotide diphosphorylase (carboxylating), EC 2.4.2.19
   2 H+ + 5-Phospho-alpha-D-ribose 1-diphosphate + Quinolinate → CO2 + Nicotinate D-ribonucleotide + Diphosphate  (default)
   Genes: I6J27_12055

40. Nicotinate-nucleotide adenylyltransferase, EC 2.7.7.1, 2.7.7.18
   ATP + H+ + Nicotinate D-ribonucleotide ⇌ Deamino-NAD+ + Diphosphate  (default)
   Genes: I6J27_06355

41. NAD synthase (nh3), EC 6.3.1.5, 6.3.5.1
   ATP + Deamino-NAD+ + Ammonium → AMP + H+ + NAD+ + Diphosphate  (default)
   Genes: I6J27_05500

42. Carbamoyl-phosphate synthase (glutamine-hydrolysing), EC 6.3.5.5
   2 ATP + L-Glutamine + H2O + Bicarbonate → 2 ADP + Carbamoyl phosphate + L-Glutamate + 2 H+ + Phosphate  (default)
   Genes: I6J27_09965 and I6J27_09970

43. Aspartate carbamoyltransferase, EC 2.1.3.2
   L-Aspartate + Carbamoyl phosphate → N-Carbamoyl-L-aspartate + H+ + Phosphate  (default)
   Genes: I6J27_09980

44. Dihydroorotase, EC 3.5.2.3
   (S)-Dihydroorotate + H2O ⇌ N-Carbamoyl-L-aspartate + H+  (default)
   Genes: I6J27_09975

45. 6-carboxyhexanoate-CoA ligase, EC 6.2.1.14
   ATP + CoA + Pimelate → AMP + Pimeloyl-CoA + Diphosphate  (default)
   Genes: I6J27_08420

46. 8-amino-7-oxononanoate synthase, EC 2.3.1.47
   L-Alanine + H+ + Pimeloyl-CoA ⇌ 8-Amino-7-oxononanoate + CO2 + CoA  (default)
   Genes: I6J27_08425

47. 3,4-Dihydroxy-2-butanone-4-phosphate synthase, EC 4.1.99.12
   D-Ribulose 5-phosphate → 3,4-dihydroxy-2-butanone 4-phosphate + Formate + H+  (default)

48. Riboflavin synthase, EC 2.5.1.78, 2.5.1.9
   4-(1-D-Ribitylamino)-5-aminouracil + 3,4-dihydroxy-2-butanone 4-phosphate → 6,7-Dimethyl-8-(1-D-ribityl)lumazine + 2 H2O + Phosphate + H+  (default)
   Genes: I6J27_09890

49. Riboflavin synthase, EC 2.5.1.9
   2 6,7-Dimethyl-8-(1-D-ribityl)lumazine + 2 H+ → 4-(1-D-Ribitylamino)-5-aminouracil + Riboflavin  (default)
   Genes: I6J27_09900

50. Riboflavin kinase, EC 2.7.1.26
   ATP + Riboflavin + H+ → ADP + FMN C17H19N4O9P  (default)
   Genes: I6J27_08070

51. FMN adenylyltransferase, EC 2.7.7.2
   ATP + FMN C17H19N4O9P + H+ → FAD + Diphosphate  (default)
   Genes: I6J27_08070

52. FMN reductase, EC 1.5.1.-, 1.5.1.36, 1.5.1.39, 1.5.1.41, 1.5.1.42
   FMN C17H19N4O9P + NADH → Reduced FMN + NAD+ + H+  (default)
   Genes: I6J27_08860 or I6J27_02605

53. FMN reductase, EC 1.5.1.-, 1.5.1.38, 1.5.1.39
   FMN C17H19N4O9P + NADPH → Reduced FMN + NADP+ + H+  (default)
   Genes: I6J27_02605

54. Ferrochelatase, EC 4.99.1.1
   Fe2+ + Protoporphyrin → 2 H+ + Protoheme C34H30FeN4O4  (default)
   Genes: I6J27_09675

55. Heme O synthase, EC 2.5.1.-
   Farnesyl diphosphate + H2O + Protoheme C34H30FeN4O4 → Heme O C49H56FeN4O5 + Diphosphate  (default)
   Genes: I6J27_09805

56. GTP cyclohydrolase I, EC 3.5.4.16
   GTP + H2O → 2-Amino-4-hydroxy-6-(erythro-1,2,3-trihydroxypropyl)dihydropteridine triphosphate + Formate + H+  (default)
   Genes: I6J27_04935

57. Dihydroneopterin triphosphate pyrophosphatase, EC 3.6.1.67
   2-Amino-4-hydroxy-6-(erythro-1,2,3-trihydroxypropyl)dihydropteridine triphosphate + H2O → Dihydroneopterin monophosphate + H+ + Diphosphate  (default)
   Genes: I6J27_07035 or I6J27_09415 or I6J27_10940 or I6J27_02805 or I6J27_03005

58. Dihydroneopterin monophosphate dephosphorylase, EC 3.6.1.-
   Dihydroneopterin monophosphate + H2O → Dihydroneopterin + Phosphate  (default)
   Genes: I6J27_09415 or I6J27_03005 or I6J27_04170

59. Dihydroneopterin aldolase reversible, EC 4.1.2.25
   Dihydroneopterin ⇌ 6-hydroxymethyl dihydropterin + Glycolaldehyde  (default)
   Genes: I6J27_04945

60. GTP cyclohydrolase II (25drapp), EC 3.5.4.25
   GTP + 3 H2O → 2,5-Diamino-6-(ribosylamino)-4-(3H)-pyrimidinone 5'-phosphate + Formate + 2 H+ + Diphosphate  (default)
   Genes: I6J27_09895

61. Diaminohydroxyphosphoribosylaminopryrimidine deaminase (25drapp), EC 3.5.4.26
   2,5-Diamino-6-(ribosylamino)-4-(3H)-pyrimidinone 5'-phosphate + H2O + H+ → 5-Amino-6-(5'-phosphoribosylamino)uracil + Ammonium  (default)
   Genes: I6J27_08660 or I6J27_09905

62. 5-amino-6-(5-phosphoribosylamino)uracil reductase, EC 1.1.1.193
   5-Amino-6-(5'-phosphoribosylamino)uracil + H+ + NADPH → 5-Amino-6-(5'-phosphoribitylamino)uracil + NADP+  (default)
   Genes: I6J27_08660 or I6J27_09905

63. Pyrimidine phosphatase, EC 3.1.3.-, 3.1.3.104
   5-Amino-6-(5'-phosphoribitylamino)uracil + H2O → 4-(1-D-Ribitylamino)-5-aminouracil + Phosphate  (default)

64. Isochorismate synthase, EC 5.4.4.2
   Chorismate ⇌ Isochorismate  (default)
   Genes: I6J27_10245

65. 2-succinyl-5-enolpyruvyl-6-hydroxy-3-cyclohexene-1-carboxylate synthase, EC 2.2.1.9
   2-Oxoglutarate + H+ + Isochorismate → 2-succinyl-5-enolpyruvyl-6-hydroxy-3-cyclohexene-1-carboxylate + CO2  (default)
   Genes: I6J27_00730

66. 2-succinyl-6-hydroxy-2,4-cyclohexadiene 1-carboxylate synthase, EC 4.2.99.20
   2-succinyl-5-enolpyruvyl-6-hydroxy-3-cyclohexene-1-carboxylate → 2-Succinyl-6-hydroxy-2,4-cyclohexadiene-1-carboxylate + Pyruvate  (default)
   Genes: I6J27_00730

67. O-succinylbenzoate-CoA synthase, EC 4.2.1.113
   2-Succinyl-6-hydroxy-2,4-cyclohexadiene-1-carboxylate → H2O + O-Succinylbenzoate  (default)

68. O-succinylbenzoate-CoA ligase, EC 6.2.1.26
   ATP + CoA + O-Succinylbenzoate → AMP + Diphosphate + O-Succinylbenzoyl-CoA  (default)
   Genes: I6J27_00745 and I6J27_00790

69. Mannose 1 phosphate guanylyltransferase, EC 2.7.7.13
   GTP + H+ + D-Mannose 1-phosphate → GDP-D-mannose + Diphosphate  (default)
   Genes: I6J27_12705

70. NAD kinase, EC 2.7.1.23
   ATP + NAD+ → ADP + H+ + NADP+  (default)
   Genes: I6J27_09205

71. Nucleoside-diphosphate kinase (ATP:UDP), EC 2.7.4.6
   ATP + UDP ⇌ ADP + UTP  (default)
   Genes: I6J27_06250

72. CTP synthase  NH3, EC 6.3.4.2
   ATP + Ammonium + UTP → ADP + CTP + 2 H+ + Phosphate  (default)
   Genes: I6J27_07040

73. Nucleoside-diphosphate kinase (ATP:CDP), EC 2.7.4.6
   ATP + CDP ⇌ ADP + CTP  (default)
   Genes: I6J27_06250

74. CTP synthase (glutamine), EC 6.3.4.2
   ATP + L-Glutamine + H2O + UTP → ADP + CTP + L-Glutamate + 2 H+ + Phosphate  (default)
   Genes: I6J27_07040

75. UTP-glucose-1-phosphate uridylyltransferase (irreversible), EC 2.7.7.64, 2.7.7.9
   D-Glucose 1-phosphate + H+ + UTP → Diphosphate + UDPglucose  (default)
   Genes: I6J27_11830

76. Nicotinamidase, EC 3.5.1.19
   H2O + Nicotinamide → Nicotinate + Ammonium  (default)
   Genes: I6J27_05720

77. Orotidine-5'-phosphate decarboxylase, EC 4.1.1.23
   H+ + Orotidine 5'-phosphate → CO2 + UMP  (default)
   Genes: I6J27_09960

78. UMP kinase, EC 2.7.4.14, 2.7.4.22, 2.7.4.4
   ATP + UMP ⇌ ADP + UDP  (default)
   Genes: I6J27_07895 and I6J27_09255

79. Orotate phosphoribosyltransferase, EC 2.4.2.10
   Orotidine 5'-phosphate + Diphosphate ⇌ Orotate + 5-Phospho-alpha-D-ribose 1-diphosphate  (default)
   Genes: I6J27_04650

80. Phosphomannomutase, EC 5.4.2.8
   D-Mannose 1-phosphate ⇌ D-Mannose 6-phosphate  (default)
   Genes: I6J27_12680 or I6J27_06865

81. Mannose-6-phosphate isomerase, EC 5.3.1.8
   D-Mannose 6-phosphate ⇌ D-Fructose 6-phosphate  (default)
   Genes: I6J27_12640

82. Pyridoxine kinase, EC 2.7.1.35
   ATP + Pyridoxine → ADP + H+ + Pyridoxine 5'-phosphate  (default)
   Genes: I6J27_06650

83. Pyridoxine 5'-phosphate oxidase, EC 1.4.3.5
   O2 + Pyridoxine 5'-phosphate → Hydrogen peroxide + Pyridoxal 5'-phosphate  (default)

84. Pyridoxal 5-phosphate phosphatase, EC 3.1.3.74
   H2O + Pyridoxal 5'-phosphate → Phosphate + Pyridoxal  (default)
   Genes: I6J27_11710 or I6J27_06895

85. Pyridoxal kinase, EC 2.7.1.35
   ATP + Pyridoxal → ADP + H+ + Pyridoxal 5'-phosphate  (default)
   Genes: I6J27_06650

86. Thiamine-phosphate diphosphorylase, EC 2.5.1.3
   2-Methyl-4-amino-5-hydroxymethylpyrimidine diphosphate + 4-Methyl-5-(2-phosphoethyl)-thiazole → Diphosphate + Thiamin monophosphate  (default)
   Genes: I6J27_07825

87. Thiamine-phosphate kinase, EC 2.7.4.16
   ATP + Thiamin monophosphate → ADP + Thiamine diphosphate  (default)
   Genes: I6J27_10050

Subsystem: Biosynthesis of cofactors